Organism: Homo sapiens

Ligands in cell-cell communication lists:
1. NPTN (Neuroplastin): listed by NicheNet v1; predicted
2. gamma-Aminobutyric acid: listed by MetaLinksDB; metabolite activation

Receptor: GABRQ
Protein name: Gamma-aminobutyric acid receptor subunit theta